EC 1.14.16.1: phenylalanine 4-monooxygenase (BRENDA) (part 10 of 12)

Variants (continued):
- Y277H/V379D (truncated enzyme containing the catalytic domain, mutant shows tyrosine hydroxylation activity); Rattus norvegicus [Daubner 2000]
- Y325A (high degree of aggregation, but suffivcient tetrameric form for characterization); Homo sapiens [Miranda 2005]
- Y325A (no enzymic activity, aggregation of protein); Homo sapiens [Kinzie 2003]
- Y325F (kinetics, thermal stability, oligomerization profile similar to wild-type); Homo sapiens [Kinzie 2003]
- Y325F (stable, similar yields and oligomeric distribution as wild-type, posttranslational hydroxylation); Homo sapiens [Miranda 2005]
- Y325L (stable, similar yields and oligomeric distribution as wild-type, reduced specific activity, decreased coupling efficiency and decreased iron content, no positive cooperativity for L-phenylalanine); Homo sapiens [Miranda 2005]
- Y325S (aggregation after purification, not suitable for characterization); Homo sapiens [Miranda 2005]
- Y356X (the mutation is associated with phenylketonuria); Homo sapiens [Lee 2008, Yu 2014]
- Y386C (exon 11 A1157G mutation naturally occuring in phenylketonuria patient from the Cukurova region in Turkey, sequence determination and analysis); Homo sapiens [Lueleyap 2006]
- Y387H (the mutation is associated with phenylketonuria); Homo sapiens [Reblova 2015]
- Y414C (frequent naturally occuring mutation involved in enzyme deficiency and BH4-responsive hyperphenylalaninemia and/or phenylketonuria); Homo sapiens [Zurflueh 2008]
- Y414C (heteromeric hPAH (wild-type + mutant) shows: significantly decreased Vmax values compared to wild-type, significantly increased Km values (substrate: S-carboxymethyl-L-cysteine or L-Phe) compared to wild-type); Homo sapiens [Boonyapiwat 2011]
- Y414C (the S-oxidation of S-carboxymethyl-L-cysteine is dramatically reduced in the 5,6,7,8-tetrahydro-L-biopterin responsive mutant I65T possessing 1.2-2.0% of the wild type PAH activity when S-carboxymethyl-L-cysteine is used as substrate and expressing 23-76% of the wild type PAH activity when L-phenylalanine is used as the substrate); Homo sapiens [Steventon 2009b]
- Y414C (the mutant shows 57% activity compared to the wild type enzyme); Homo sapiens [Shen 2016]
- Y414C (the mutant shows decreased specific activity using L-phenylalanine and S-carboxymethyl-L-cysteine as substrate compared to the wild type enzyme); Homo sapiens [Steventon 2009a]
- Y414C (the mutation is associated with phenylketonuria); Homo sapiens [Reblova 2015]
- Y414C (the mutation leads to 1% of wild type activity and classic phenyletonuria); Homo sapiens [Shi 2012]
- Y414C/R261Q (the mutant shows 64% activity compared to the wild type enzyme); Homo sapiens [Shen 2016]

Subunits:
- 40% exist as aggregated forms; Homo sapiens [Leandro 2011]
- rat liver enzyme and recombinant human enzyme are in a tetramer/dimer equilibrium; Homo sapiens, Rattus norvegicus [Bjorgo 2001]
- some authors report that the enzyme exists as a mixture of dimers and tetramers, others report that it exists solely as tetramer or as dimer, percentage of dimers increases on frozen storage, preincubation of the enzyme with phenylalanine leads to even higher than 200000 Da molecular weight forms; Rattus norvegicus [Kaufman 1987a]
- the N-terminal regulatory domain is an ACT domain, a small molecule-binding domain characterized by high sequence divergence and evolutionary mobility. The ACT domain displays a ferredoxin-like fold, structure comparison with ACT and ACT-like proteins and analysis, a GAL-IESRP motif is located at the interface between the interacting regulatory and catalytic domains, overview; Homo sapiens [Siltberg-Liberles 2008]
- x * 46200, equilibrium sedimentation; Rattus norvegicus [Al-Janabi 1980]
- x * 49000, adult liver enzyme, SDS-PAGE; Homo sapiens [Yamashita 1985]
- x * 51000, SDS-PAGE; Bos taurus [Doskeland 1987]
- x * 51000-55000, SDS-PAGE; Rattus norvegicus [Al-Janabi 1980]
- x * 52000 + x * 49000, fetal liver enzyme, SDS-PAGE; Homo sapiens [Yamashita 1985]
- x * 52000, recombinant wild-type and mutant enzymes, SDS-PAGE; Homo sapiens [Leandro 2006]
- x * 53000, recombinant enzyme, SDS-PAGE; Homo sapiens [Eavri 2007]
- x * 80000, SDS-PAGE; Homo sapiens [Ramirez 2017]
- dimer; Rattus norvegicus [Abita 1987]
- dimer (2 * 13000 (regulatory domain 1-118), gel filtration. In the presence of phenylalanine, the protein elutes earlier from the column, consistent with a conformational change in the presence of the amino acid); Rattus norvegicus [Li 2011]
- dimer (2 * 54000, fetal liver enzyme, SDS-PAGE); Homo sapiens [Abita 1987, Woo 1974]
- dimer (enzyme exists as monomer, dimer and tetramer); Rattus norvegicus [Kaufman 1987b]
- dimer (gel filtration, relative amount of wild-type: 8%); Homo sapiens [Leandro 2011]
- homodimer (2 * 13500, catalytic domain, calculated from amino acid sequence); Homo sapiens [Patel 2016]
- homodimer (2 * 31000, SDS-PAGE); Legionella pneumophila [Flydal 2012]
- homodimer (2 * 32500, calculated from amino acid sequence); Legionella pneumophila [Flydal 2012]
- homodimer (2 * 65000, catalytic domain fused to maltose-binding protein, SDS-PAGE); Homo sapiens [Leandro 2017b]
- homodimer (4 * 50000); Caenorhabditis elegans, Legionella pneumophila, Homo sapiens, Chromobacterium violaceum, Rattus norvegicus, Colwellia psychrerythraea [Flydal 2013]
- homotetramer; Homo sapiens, Rattus norvegicus [Steventon 2009a, Shi 2012, Meisburger 2016, Carluccio 2016]
- homotetramer (4 * 50000, SDS-PAGE); Homo sapiens [Leandro 2017a]
- homotetramer (4 * 52000, SDS-PAGE); Homo sapiens [Carluccio 2013]
- homotetramer (4 * 52000, calculated from sequence of cDNA); Rattus norvegicus [Steventon 2009a]
- homotetramer (x-ray crystallography); Rattus norvegicus [Arturo 2016]
- monomer (1 * 28000, SDS-PAGE); Pseudomonas sp. [Letendre 1975]
- monomer (1 * 30300, deduced from gene sequence and crystallization data); Pseudomonas aeruginosa [Ekstrom 2003]
- monomer (1 * 31000, recombinant enzyme, SDS-PAGE); Colwellia psychrerythraea 34H [Leiros 2007]
- monomer (1 * 33000, SDS-PAGE); Chromobacterium violaceum [Fujisawa 1987]
- monomer (1 * 33483-33488, recombinant enzyme, mass spectrometry); Chromobacterium violaceum [Chen 1998]
- monomer (1 * 33613, deduced from nucleotide sequence); Chromobacterium violaceum [Chen 1998]
- monomer (enzyme exists as monomer, dimer and tetramer); Rattus norvegicus [Kaufman 1987b]
- oligomer (wild-type and mutant enzymes show different oligomeric states, from dimer to hexamer, overview); Homo sapiens [Nascimento 2008]
- tetramer; Homo sapiens, Caenorhabditis elegans, Dictyostelium discoideum [Pey 2006, Dobrowolski 2009b, Boonyapiwat 2009, Flydal 2010, Kim 2012]
- tetramer (4 * 50000, SDS-PAGE); Homo sapiens, Rattus norvegicus [Jaffe 2013]
- tetramer (4 * 51000, enzyme form I and II, SDS-PAGE); Rattus norvegicus [Nakata 1980]
- tetramer (enzyme exists as monomer, dimer and tetramer); Rattus norvegicus [Kaufman 1987b]
- tetramer (gel filtration, relative amount of wild-type: 52%); Homo sapiens [Leandro 2011]
- tetramer (tetrameric species accounts for 78% of the total enzyme); Rattus norvegicus [Kaufman 1987a]

Molecular weight:
- 100000-110000 Da; Rattus norvegicus [Kaufman 1987a]
- 100000-110000 Da (dimeric form, enzyme exists as monomer, dimer and tetramer); Rattus norvegicus [Kaufman 1987b]
- 107000 Da (fetal liver enzyme, sucrose density gradient centrifugation); Homo sapiens [Abita 1987]
- 110000 Da (fetal liver enzyme, gel filtration); Homo sapiens [Woo 1974]
- 13000 Da (2 * 13000 (regulatory domain 1-118), gel filtration. In the presence of phenylalanine, the protein elutes earlier from the column, consistent with a conformational change in the presence of the amino acid); Rattus norvegicus [Li 2011]
- 150000 Da (adult liver enzyme, gel filtration); Homo sapiens [Yamashita 1985]
- 156000 Da (gel filtration); Homo sapiens [Leandro 2017b]
- 160000 Da (fetal liver enzyme, gel filtration); Homo sapiens [Yamashita 1985]
- 165000 Da (gel filtration); Homo sapiens [Abita 1987]
- 200000-210000 Da; Rattus norvegicus [Kaufman 1987a]
- 200000-210000 Da (tetrameric species accounts for 78% of the total enzyme, enzyme exists as monomer, dimer and tetramer); Rattus norvegicus [Kaufman 1987b]
- 210000 Da (small-angle X-ray scattering); Rattus norvegicus [Meisburger 2016]
- 240000 Da (sedimentation equilibrium); Rattus norvegicus [Nakata 1980]
- 25000-27000 Da (sucrose density gradient centrifugation, gel filtration); Pseudomonas sp. [Letendre 1975]
- 26000 Da (gel filtration, regulatory domain (amino acids 1-118)); Rattus norvegicus [Li 2011]
- 26300 Da (catalytic domain, calculated from amino acid sequence); Homo sapiens [Patel 2016]
- 275000 Da; Homo sapiens [Abita 1987]
- 28000 Da (1 * 28000, SDS-PAGE); Pseudomonas sp. [Letendre 1975]
- 29000 Da (recombinant enzyme, gel filtration); Colwellia psychrerythraea 34H [Leiros 2007]
- 30300 Da (gel filtration); Pseudomonas aeruginosa [Ekstrom 2003]
- 31000 Da (1 * 31000, recombinant enzyme, SDS-PAGE); Colwellia psychrerythraea 34H [Leiros 2007]
- 31000 Da (2 * 31000, SDS-PAGE); Legionella pneumophila [Flydal 2012]
- 31000-32400 Da; Chromobacterium violaceum [Fujisawa 1987]
- 31000-32400 Da (gel filtration, SDS-PAGE, sedimentation studies); Chromobacterium violaceum [Nakata 1979]
- 32000-34000 Da (holo- and apo-enzyme forms display a similar hydrodynamic volume of 32000-34000 Da, apparent molecular mass based on gel filtration); Chloroflexus aurantiacus [Pey 2009]
- 32500 Da (2 * 32500, calculated from amino acid sequence); Legionella pneumophila [Flydal 2012]
- 33000 Da (1 * 33000, SDS-PAGE); Chromobacterium violaceum [Fujisawa 1987]
- 33613 Da (1 * 33613, deduced from nucleotide sequence); Chromobacterium violaceum [Chen 1998]
- 34000 Da (SDS-PAGE); Chromobacterium violaceum [Kino 2009]
- 46200 Da (x * 46200, equilibrium sedimentation); Rattus norvegicus [Al-Janabi 1980]
- 49000 Da (x * 49000, adult liver enzyme, SDS-PAGE); Homo sapiens [Yamashita 1985]
- 49000 Da (x * 52000 + x * 49000, fetal liver enzyme, SDS-PAGE); Homo sapiens [Yamashita 1985]
- 50000 Da (4 * 50000); Caenorhabditis elegans, Legionella pneumophila, Homo sapiens, Chromobacterium violaceum, Rattus norvegicus, Colwellia psychrerythraea [Flydal 2013]
- 50000 Da (4 * 50000, SDS-PAGE); Homo sapiens, Rattus norvegicus [Jaffe 2013]
- 50400 Da (deduced from cDNA); Leishmania major [Lye 2011]
- 51000 Da (4 * 51000, enzyme form I and II, SDS-PAGE); Rattus norvegicus [Nakata 1980]
- 51000 Da (x * 51000, SDS-PAGE); Bos taurus [Doskeland 1987]
- 51000-55000 Da (monomeric form, enzyme exists as monomer, dimer and tetramer); Rattus norvegicus [Kaufman 1987b]
- 52000 Da (4 * 52000, SDS-PAGE); Homo sapiens [Carluccio 2013]
- 52000 Da (calculated from sequence of cDNA); Rattus norvegicus, Homo sapiens [Steventon 2009a]
- 52000 Da (x * 52000 + x * 49000, fetal liver enzyme, SDS-PAGE); Homo sapiens [Yamashita 1985]
- 52000 Da (x * 52000, recombinant wild-type and mutant enzymes, SDS-PAGE); Homo sapiens [Leandro 2006]
- 53000 Da (x * 53000, recombinant enzyme, SDS-PAGE); Homo sapiens [Eavri 2007]
- 54000 Da (2 * 54000, fetal liver enzyme, SDS-PAGE); Homo sapiens [Abita 1987, Woo 1974]
- 64000 Da (gel filtration); Legionella pneumophila [Flydal 2012]
- 94000 Da (approximately 94000 Da, SDS-PAGE); Homo sapiens [Stojiljkovic 2009]
- 95600 Da (calculated from amino acid sequence); Homo sapiens [Leandro 2011]

pH optimum:
- 6.8 (assay at); Homo sapiens [Boonyapiwat 2011, Antypa 2010]
- 7 (assay at); Rattus norvegicus, Caenorhabditis elegans, Colwellia psychrerythraea 34H, Homo sapiens [Pavon 2006, Li 2008, Calvo 2008, Leiros 2007, Eavri 2007, Flydal 2010, Li 2010]
- 7.3 (assay at); Homo sapiens [Gersting 2010]
- 7.4; Chromobacterium violaceum [Zoidakis 2005]
- 7.5 (assay at); Homo sapiens [Nascimento 2008]
- 7.8 (assay at); Homo sapiens [Kim 2006]

pH range:
- 5-9.5 (recombinant enzyme, 25% loss of activity at pH 5.5, 15% loss of activity at pH 7.0-8.0); Homo sapiens [Knappskog 1997]

Temperature optimum:
- 25 assay at; Homo sapiens [Pey 2006]
- 25 °C; Colwellia psychrerythraea 34H [Leiros 2007]
- 25 °C (assay at); Rattus norvegicus, Caenorhabditis elegans, Homo sapiens [Shiman 1987, Pavon 2006, Li 2008, Calvo 2008, Flydal 2010, Li 2010, Leandro 2011, Gersting 2010]
- 27 °C (assay at); Rattus norvegicus [Al-Janabi 1980]
- 30 °C (assay at); Homo sapiens [Eavri 2007]
- 30 °C (native and recombinant enzyme); Homo sapiens [Ledley 1987]
- 37 °C (assay at); Homo sapiens [Kim 2006, Boonyapiwat 2011, Antypa 2010]
- 55 °C; Chloroflexus aurantiacus [Pey 2009]

Temperature range:
- between 7°C and 40°C, maximum activity increases exponentially with temperature, below 20°C, KM-value increases and doubles in value at 7°C; Chromobacterium violaceum [Zoidakis 2005]
- 10-25 °C; Colwellia psychrerythraea 34H [Leiros 2007]
- 15-42 °C (native and recombinant enzyme); Homo sapiens [Ledley 1987]

Thermal stability:
- thermal inactivation profiles of the purified wild-type enzyme, and mutants I65T, R261Q and V388M in absence or presence of 1% glycerol or trimethylamine N-oxide, overview; Homo sapiens [Nascimento 2008]
- 20-60 °C (holo-phenylalanine hydroxylase displays a large increase in thermal stability (approximately 15°C upshift in the Tm value) compared with the apoenzyme (melting temperature at 64°C), holo-caPAH shows higher kinetic stability at optimal growth temperature (denaturing approximately 8 times more slowly than the apo form at 55°C)); Chloroflexus aurantiacus [Pey 2009]
- 44-76 °C (pH 7.4, kinetics of thermal unfolding of apo- and holo-enzymes within the temperature range and with different metal cofactors: native Fe2+, or artificial Zn2+ or Co2+, unfolding profiles, transition-state analysis shows a common mechanism for all enzyme variants, at higher temperatures the unfolding rates of Zn- and Co-PAH are affected significantly by entropy, while the unfolding rates of apo- and Fe-PAH are dominated by enthalpy even at higher temperatures, overview); Chromobacterium violaceum [Loaiza 2008]
- 47 °C (50% residual activity after 66 min, presence of Fe(II), after 8 min in presence of EDTA); Chromobacterium violaceum [Zoidakis 2005]
- 50 °C (V388M mutant enzyme, 50% activity after 10 min); Homo sapiens [Gamez 2000]
- 50 °C (the residual activity of the enzyme is 8.6% and the half-life is 9 min when incubated at 50°C for 1 h); Chromobacterium violaceum [Ye 2016]
- 51 °C (L348V mutant enzyme, 50% activity after 10 min); Homo sapiens [Gamez 2000]
- 52 °C (Tm, inactivation); Colwellia psychrerythraea 34H [Leiros 2007]
- 53 °C (melting temperature of enzyme, presence of EDTA); Chromobacterium violaceum [Zoidakis 2005]
- 59 °C (recombinant wild-type enzyme, 50% activity after 10 min); Homo sapiens [Gamez 2000]
- 63 °C (melting temperature of enzyme, presence of Fe(II)); Chromobacterium violaceum [Zoidakis 2005]

Stability:
- frozen and thawed enzyme is 10-20% less active than before freezing; Rattus norvegicus [Shiman 1987]
- glycerol + EDTA stabilize; Rattus norvegicus [Shiman 1987]
- NaCl or KCl above 200 mM stabilize; Rattus norvegicus [Shiman 1987]
- nonionic detergents e.g. Triton X-100 and Tween 80, 0.03-0.1%, stabilize; Rattus norvegicus [Shiman 1987]
- phenylalanine stabilizes; Homo sapiens [Woo 1974]

Storage:
- -20°C, 50 mM acetate, pH 6.0, 3 months, 20% loss of activity; Chromobacterium violaceum [Fujisawa 1987]
- -70°C, 2 years, no loss of activity; Rattus norvegicus [Shiman 1987]
- -80°C, 1 month, 30% loss of activity; Rattus norvegicus [Nakata 1980]
- -80°C, 1 year, 30% loss of activity; Rattus norvegicus [Kaufman 1987b]
- -80°C, enzyme concentration 1 mg/ml, several months, no loss of activity; Homo sapiens [Abita 1987]

References:
[Kaufman 1987a] Kaufman, S. Aromatic amino acid hydroxylases (1987), The Enzymes, 3rd Ed. (Boyer, P. D. , ed. ), 18, 217-282.
[Daubner 2000] Daubner, S.C.; Melendez, J.; Fitzpatrick, P.F. Reversing the substrate specificities of phenylalanine and tyrosine hydroxylase: aspartate 425 of tyrosine hydroxylase is essential for L-DOPA formation (2000), Biochemistry, 39, 9652-9661.
[Kaufman 1987b] Kaufman, S. Phenylalanine 4-monooxygenase from rat liver (1987), Methods Enzymol., 142, 3-17.
[Shiman 1987] Shiman, R. Purification and assay of rat liver phenylalanine 4-monooxygenase (1987), Methods Enzymol., 142, 17-27.
[Abita 1987] Abita, J.P.; Blandin-Savoja, F.; Rey, F. Phenylalanine 4-monooxygenase from human liver (1987), Methods Enzymol., 142, 27-35.
[Doskeland 1987] Doskeland, A.P.; Doskeland, S.O.; Flatmark, T. Phenylalanine 4-monooxygenase from bovine liver (1987), Methods Enzymol., 142, 35-44.
[Fujisawa 1987] Fujisawa, H.; Nakata, H. Phenylalanine 4-monooxygenase from Chromobacterium violaceum (1987), Methods Enzymol., 142, 44-49.
[Nakata 1980] Nakata, H.; Fujisawa, H. Purification and characterization of phenylalanine 4-monooxygenase from rat liver (1980), Biochim. Biophys. Acta, 614, 313-327.
[Al-Janabi 1980] Al-Janabi, J.M. Purification of rat liver phenylalanine hydroxylase by affinity chromatography (1980), Arch. Biochem. Biophys., 200, 603-608.
[Yamashita 1985] Yamashita, M.; Minato, S.; Arai, M.; Kishida, Y.; Nagatsu, T.; Umezawa, H. Purification of phenylalanine hydroxylase from human adult and foetal livers with a monoclonal antibody (1985), Biochem. Biophys. Res. Commun., 133, 202-207.
[Ledley 1987] Ledley, F.D.; Grenett, H.E.; Woo, S.L.C. Biochemical characterization of recombinant human phenylalanine hydroxylase produced in Escherichia coli (1987), J. Biol. Chem., 262, 2228-2233.
[Nakata 1979] Nakata, H.; Yamauchi, T.; Fujisawa, H. Phenylalanine hydroxylase from Chromobacterium violaceum. Purification and characterization (1979), J. Biol. Chem., 254, 1829-1833.
[Letendre 1975] Letendre, C.H.; Dickens, G.; Guroff, G. Phenylalanine hydroxylase from Pseudomonas sp. (ATCC 11299a). Purification, molecular weight, and influence of tyrosine metabolites on activation and hydroxylation (1975), J. Biol. Chem., 250, 6672-6678.
[Woo 1974] Woo, S.L.C.; Gillam, S.S.; Woolf, L.I. The isolation and properties of phenylalanine hydroxylase from human liver (1974), Biochem. J., 139, 741-749.
[Knappskog 1997] Knappskog, P.M.; Martinez, A. Effect of mutations at Cys237 on the activation state and activity of human phenylalanine hydroxylase (1997), FEBS Lett., 409, 7-11.
[Chen 1998] Chen, D.; Frey, P.A. Phenylalanine hydroxylase from Chromobacterium violaceum. Uncoupled oxidation of tetrahydropterin and the role of iron in hydroxylation (1998), J. Biol. Chem., 273, 25594-25601.
[Gamez 2000] Gamez, A.; Perez, B.; Ugarte, M.; Desviat, L.R. Expression analysis of phenylketonuria mutations: effect on folding and stability of the phenylalanine hydroxylase protein (2000), J. Biol. Chem., 275, 29737-29742.
[Bjorgo 2001] Bjorgo, E.; De Carvalho, R.M.N.; Flatmark, T. A comparison of kinetic and regulatory properties of the tetrameric and dimeric forms of wild-type and Thr427->Pro mutant human phenylalanine hydroxylase. Contribution of the flexible hinge region Asp425-Gln429 to the tetramerization and cooperative substrate binding (2001), Eur. J. Biochem., 268, 997-1005.
[Ekstrom 2003] Ekstrom, F.; Stier, G.; Eaton, J.T.; Sauer, U.H. Crystallization and X-ray analysis of a bacterial non-haem iron-containing phenylalanine hydroxylase from the Gram-negative opportunistic pathogen Pseudomonas aeruginosa (2003), Acta Crystallogr. Sect. D, 59, 1310-1312.
[Kinzie 2003] Kinzie, S.D.; Thevis, M.; Ngo, K.; Whitelegge, J.; Loo, J.A.; Abu-Omar, M.M. Posttranslational hydroxylation of human phenylalanine hydroxylase is a novel example of enzyme self-repair within the second coordination sphere of catalytic iron (2003), J. Am. Chem. Soc., 125, 4710-4711.
[Miranda 2005] Miranda, F.F.; Kolberg, M.; Andersson, K.K.; Geraldes, C.F.; Martinez, A. The active site residue tyrosine 325 influences iron binding and coupling efficiency in human phenylalanine hydroxylase (2005), J. Inorg. Biochem., 99, 1320-1328.
[Zoidakis 2005] Zoidakis, J.; Loaiza, A.; Vu, K.; Abu-Omar, M.M. Effect of temperature, pH, and metals on the stability and activity of phenylalanine hydroxylase from Chromobacterium violaceum (2005), J. Inorg. Biochem., 99, 771-775.
[Pavon 2006] Pavon, J.A.; Fitzpatrick, P.F. Insights into the catalytic mechanisms of phenylalanine and tryptophan hydroxylase from kinetic isotope effects on aromatic hydroxylation (2006), Biochemistry, 45, 11030-11037.
[Leandro 2006] Leandro, J.; Nascimento, C.; Tavares de Almeida, I.; Leandro, P. Co-expression of different subunits of human phenylalanine hydroxylase: Evidence of negative interallelic complementation (2006), Biochim. Biophys. Acta, 1762, 544-550.
[Kim 2006] Kim, S.W.; Jung, J.; Oh, H.J.; Kim, J.; Lee, K.S.; Lee, D.H.; Park, C.; Kimm, K.; Koo, S.K.; Jung, S.C. Structural and functional analyses of mutations of the human phenylalanine hydroxylase gene (2006), Clin. Chim. Acta, 365, 279-287.
[Pey 2006] Pey, A.L.; Martinez, A.; Charubala, R.; Maitland, D.J.; Teigen, K.; Calvo, A.; Pfleiderer, W.; Wood, J.M.; Schallreuter, K.U. Specific interaction of the diastereomers 7(R)- and 7(S)-tetrahydrobiopterin with phenylalanine hydroxylase: implications for understanding primapterinuria and vitiligo (2006), FASEB J., 20, 2130-2132.
[Lueleyap 2006] Lueleyap, H.U.; Alptekin, D.; Pazarba?i, A.; Kasap, M.; Kasap, H.; Demirhindi, H.; Mungan, N.; Ozer, G.; Froster, U.G. The importance of arginine mutation for the evolutionary structure and function of phenylalanine hydroxylase gene (2006), Mutat. Res., 601, 39-45.
[Siltberg-Liberles 2008] Siltberg-Liberles, J.; Martinez, A. Searching distant homologs of the regulatory ACT domain in phenylalanine hydroxylase (2008), Amino Acids, 36, 235-249.
[Li 2008] Li, J.; Fitzpatrick, P.F. Characterization of metal ligand mutants of phenylalanine hydroxylase: Insights into the plasticity of a 2-histidine-1-carboxylate triad (2008), Arch. Biochem. Biophys., 475, 164-168.
[Calvo 2008] Calvo, A.C.; Pey, A.L.; Ying, M.; Loer, C.M.; Martinez, A. Anabolic function of phenylalanine hydroxylase in Caenorhabditis elegans (2008), FASEB J., 22, 3046-3058.
[Zurflueh 2008] Zurflueh, M.R.; Zschocke, J.; Lindner, M.; Feillet, F.; Chery, C.; Burlina, A.; Stevens, R.C.; Thoeny, B.; Blau, N. Molecular genetics of tetrahydrobiopterin-responsive phenylalanine hydroxylase deficiency (2008), Hum. Mutat., 29, 167-175.
[Loaiza 2008] Loaiza, A.; Armstrong, K.M.; Baker, B.M.; Abu-Omar, M.M. Kinetics of thermal unfolding of phenylalanine hydroxylase variants containing different metal cofactors (FeII, CoII, and ZnII) and their isokinetic relationship (2008), Inorg. Chem., 47, 4877-4883.
[Leiros 2007] Leiros, H.K.; Pey, A.L.; Innselset, M.; Moe, E.; Leiros, I.; Steen, I.H.; Martinez, A. Structure of phenylalanine hydroxylase from Colwellia psychrerythraea 34H, a monomeric cold active enzyme with local flexibility around the active site and high overall stability (2007), J. Biol. Chem., 282, 21973-21986.
[Eavri 2007] Eavri, R.; Lorberboum-Galski, H. A novel approach for enzyme replacement therapy. The use of phenylalanine hydroxylase-based fusion proteins for the treatment of phenylketonuria (2007), J. Biol. Chem., 282, 23402-23409.
[Nascimento 2008] Nascimento, C.; Leandro, J.; Tavares de Almeida, I.; Leandro, P. Modulation of the activity of newly synthesized human phenylalanine hydroxylase mutant proteins by low-molecular-weight compounds (2008), Protein J., 27, 392-400.
[Lee 2008] Lee, Y.W.; Lee, D.H.; Kim, N.D.; Lee, S.T.; Ahn, J.Y.; Choi, T.Y.; Lee, Y.K.; Kim, S.H.; Kim, J.W.; Ki, C.S. Mutation analysis of PAH gene and characterization of a recurrent deletion mutation in Korean patients with phenylketonuria (2008), Exp. Mol. Med., 40, 533-540.
[Steventon 2009a] Steventon, G.B.; Mitchell, S.C. Phenylalanine 4-monooxygenase and the role of endobiotic metabolism enzymes in xenobiotic biotransformation (2009), Expert. Opin. Drug Metab. Toxicol., 5, 1213-1221.
[Pey 2009] Pey, A.L.; Martinez, A. Iron binding effects on the kinetic stability and unfolding energetics of a thermophilic phenylalanine hydroxylase from Chloroflexus aurantiacus (2009), J. Biol. Inorg. Chem., 14, 521-531.
[Kino 2009] Kino, K.; Hara, R.; Nozawa, A. Enhancement of L-tryptophan 5-hydroxylation activity by structure-based modification of L-phenylalanine 4-hydroxylase from Chromobacterium violaceum (2009), J. Biosci. Bioeng., 108, 184-189.
[Dobrowolski 2009b] Dobrowolski, S.F.; Pey, A.L.; Koch, R.; Levy, H.; Ellingson, C.C.; Naylor, E.W.; Martinez, A. Biochemical characterization of mutant phenylalanine hydroxylase enzymes and correlation with clinical presentation in hyperphenylalaninaemic patients (2009), J. Inherit. Metab. Dis., 32, 10-21.
[Boonyapiwat 2009] Boonyapiwat, B.; Panaretou, B.; Forbes, B.; Mitchell, S.C.; Steventon, G.B. Human phenylalanine monooxygenase and thioether metabolism (2009), J. Pharm. Pharmacol., 61, 63-67.
[Steventon 2009b] Steventon, G.B.; Mitchell, S.C.; Perez, B.; Desviat, L.R.; Ugarte, M. The activity of wild type and mutant phenylalanine hydroxylase with respect to the C-oxidation of phenylalanine and the S-oxidation of S-carboxymethyl-L-cysteine (2009), Mol. Genet. Metab., 96, 27-31.
[Stojiljkovic 2009] Stojiljkovic, M.; Perez, B.; Desviat, L.R.; Aguado, C.; Ugarte, M.; Pavlovic, S. The missense p.S231F phenylalanine hydroxylase gene mutation causes complete loss of enzymatic activity in vitro (2009), Protein J., 28, 294-299.
[Flydal 2010] Flydal, M.I.; Mohn, T.C.; Pey, A.L.; Siltberg-Liberles, J.; Teigen, K.; Martinez, A. Superstoichiometric binding of L-Phe to phenylalanine hydroxylase from Caenorhabditis elegans: evolutionary implications (2010), Amino Acids, 39, 1463-1475.
[Li 2011] Li, J.; Ilangovan, U.; Daubner, S.C.; Hinck, A.P.; Fitzpatrick, P.F. Direct evidence for a phenylalanine site in the regulatory domain of phenylalanine hydroxylase (2011), Arch. Biochem. Biophys., 505, 250-255.
[Li 2010] Li, J.; Dangott, L.J.; Fitzpatrick, P.F. Regulation of phenylalanine hydroxylase: conformational changes upon phenylalanine binding detected by hydrogen/deuterium exchange and mass spectrometry (2010), Biochemistry, 49, 3327-3335.
[Leandro 2011] Leandro, J.; Leandro, P.; Flatmark, T. Heterotetrameric forms of human phenylalanine hydroxylase: co-expression of wild-type and mutant forms in a bicistronic system (2011), Biochim. Biophys. Acta, 1812, 602-612.
[Gersting 2010] Gersting, S.W.; Staudigl, M.; Truger, M.S.; Messing, D.D.; Danecka, M.K.; Sommerhoff, C.P.; Kemter, K.F.; Muntau, A.C. Activation of phenylalanine hydroxylase induces positive cooperativity toward the natural cofactor (2010), J. Biol. Chem., 285, 30686-30697.
[Boonyapiwat 2011] Boonyapiwat, B.; Mitchell, S.; Steventon, G. Recombinant heteromeric phenylalanine monooxygenase and the oxygenation of carbon and sulfur substrates (2011), J. Pharm. Pharmacol., 63, 558-564.
[Lye 2011] Lye, L.F.; Kang, S.O.; Nosanchuk, J.D.; Casadevall, A.; Beverley, S.M. Phenylalanine hydroxylase (PAH) from the lower eukaryote Leishmania major (2011), Mol. Biochem. Parasitol., 175, 58-67.
[Antypa 2010] Antypa, A.; Rebello, C.; Biernacka, A.; Krajewski, K.; Cassam, J.; Mitchell, S.C.; Steventon, G.B. Post-translational activation of human phenylalanine 4-monooxygenase from an endobiotic to a xenobiotic enzyme by reactive oxygen and reactive nitrogen species (2010), Xenobiotica, 40, 319-330.
[Jaffe 2013] Jaffe, E.K.; Stith, L.; Lawrence, S.H.; Andrake, M.; Dunbrack, R.L. A new model for allosteric regulation of phenylalanine hydroxylase: implications for disease and therapeutics (2013), Arch. Biochem. Biophys., 530, 73-82.
[Kim 2012] Kim, H.L.; Park, M.B.; Kim, Y.; Yang, Y.G.; Lee, S.W.; Zhuang, N.; Lee, K.H.; Park, Y.S. Dictyostelium phenylalanine hydroxylase is activated by its substrate phenylalanine (2012), FEBS Lett., 586, 3596-3600.
[Flydal 2013] Flydal, M.I.; Martinez, A. Phenylalanine hydroxylase: function, structure, and regulation (2013), IUBMB Life, 65, 341-349.
[Flydal 2012] Flydal, M.I.; Chatfield, C.H.; Zheng, H.; Gunderson, F.F.; Aubi, O.; Cianciotto, N.P.; Martinez, A. Phenylalanine hydroxylase from Legionella pneumophila is a thermostable enzyme with a major functional role in pyomelanin synthesis (2012), PLoS ONE, 7, e46209.
[Carluccio 2013] Carluccio, C.; Fraternali, F.; Salvatore, F.; Fornili, A.; Zagari, A. Structural features of the regulatory ACT domain of phenylalanine hydroxylase (2013), PLoS ONE, 8, e79482.
[Shi 2012] Shi, Z.; Sellers, J.; Moult, J. Protein stability and in vivo concentration of missense mutations in phenylalanine hydroxylase (2012), Proteins, 80, 61-70.
[Ye 2016] Ye, S.; Zhou, L.; Zhou, Z. Thermal stability improvement for phenylalanine hydroxylase by site-directed mutagenesis (2016), Chin. J. Biotechnol., 32, 1243-1254 .
[Ramirez 2017] Ramirez, A.M.; Rodriguez-Lopez, A.; Ardila, A.; Beltran, L.; Patarroyo, C.A.; Melendez, A.D.P.; Sanchez, O.F.; Almeciga-Diaz, C.J. Production of human recombinant phenylalanine hydroxylase in Lactobacillus plantarum for gastrointestinal delivery (2017), Eur. J. Pharm. Sci., 109, 48-55 .
[Leandro 2017a] Leandro, J.; Stokka, A.J.; Teigen, K.; Andersen, O.A.; Flatmark, T. Substituting Tyr138 in the active site loop of human phenylalanine hydroxylase affects catalysis and substrate activation (2017), FEBS Open Bio, 7, 1026-1036 .
[Leandro 2017b] Leandro, J.; Saraste, J.; Leandro, P.; Flatmark, T. PKU mutation p.G46S prevents the stereospecific binding of L-phenylalanine to the dimer of human phenylalanine hydroxylase regulatory domain (2017), FEBS open bio, 7, 195-203 .
[Yu 2014] Yu, W.; He, J.; Yang, X.; Zou, H.; Gui, J.; Wang, R.; Yang, L.; Wang, Z.; Lei, Q. Characterization of phenylalanine hydroxylase gene mutations in phenylketonuria in Xinjiang of China (2014), Int. J. Clin. Exp. Med., 7, 4406-4412 .
[Meisburger 2016] Meisburger, S.P.; Taylor, A.B.; Khan, C.A.; Zhang, S.; Fitzpatrick, P.F.; Ando, N. Domain movements upon activation of phenylalanine hydroxylase characterized by crystallography and chromatography-coupled small-angle X-ray scattering (2016), J. Am. Chem. Soc., 138, 6506-6516 .
[Carluccio 2016] Carluccio, C.; Fraternali, F.; Salvatore, F.; Fornili, A.; Zagari, A. Towards the identification of the allosteric Phe-binding site in phenylalanine hydroxylase (2016), J. Biomol. Struct. Dyn., 34, 497-507 .
[Reblova 2015] Reblova, K.; Kulhanek, P.; Fajkusova, L. Computational study of missense mutations in phenylalanine hydroxylase (2015), J. Mol. Model., 21, 70 .
[Shen 2016] Shen, N.; Heintz, C.; Thiel, C.; Okun, J.G.; Hoffmann, G.F.; Blau, N. Co-expression of phenylalanine hydroxylase variants and effects of interallelic complementation on in vitro enzyme activity and genotype-phenotype correlation (2016), Mol. Genet. Metab., 117, 328-335 .
[Arturo 2016] Arturo, E.; Gupta, K.; Héroux, A.; Stith, L.; Cross, P.; Parker, E.; Loll, P.; Jaffe, E. First structure of full-length mammalian phenylalanine hydroxylase reveals the architecture of an autoinhibited tetramer (2016), Proc. Natl. Acad. Sci. USA, 113, 2394-2399 .
[Patel 2016] Patel, D.; Kopec, J.; Fitzpatrick, F.; McCorvie, T.J.; Yue, W.W. Structural basis for ligand-dependent dimerization of phenylalanine hydroxylase regulatory domain (2016), Sci. Rep., 6, 23748 .